MNXR145951: Phosphofructokinase

Reaction: beta-D-fructose 1,6-bisphosphate + ADP = ATP + Beta-D-Fructose 6-phosphate
Not balanced or not checked.
EC numbers: 2.7.1.11 (6-phosphofructokinase)

The same reaction in each source database:
- BiGG PFKh (Phosphofructokinase): ADP C10H12N5O10P2 + Beta-D-Fructose 1,6-bisphosphate + H+ = ATP C10H12N5O13P3 + Beta-D-Fructose 6-phosphate
